Network: SLIT-ROBO signaling in podocyte
KEGG network element N01943, Homo sapiens
Type: Reference

Definition:
SLIT2 == ROBO2 -| (NPHS1+NCK1) -> (WASL+PAK) -> (ACTB,ACTG1)

Steps:
1. SLIT2 forms a complex with ROBO2.
2. ROBO2 inhibits (NPHS1+NCK1).
3. (NPHS1+NCK1) activates (WASL+PAK) (WASL+(PAK1, PAK2, PAK3)).
4. (WASL+PAK) activates (ACTB,ACTG1).

Genes:
* SLIT2; slit guidance ligand 2 (GeneID 9353)
* ROBO2; roundabout guidance receptor 2 (GeneID 6092)
* NPHS1; NPHS1 adhesion molecule, nephrin (GeneID 4868)
* NCK1; NCK adaptor protein 1 (GeneID 4690)
* WASL; WASP like actin nucleation promoting factor (GeneID 8976)
* PAK1; p21 (RAC1) activated kinase 1 (GeneID 5058)
* PAK2; p21 (RAC1) activated kinase 2 (GeneID 5062)
* PAK3; p21 (RAC1) activated kinase 3 (GeneID 5063)
* ACTB; actin beta (GeneID 60)
* ACTG1; actin gamma 1 (GeneID 71)

Network maps:
* IgSF CAM signaling (nt06546)

Pathways:
* IGSF CAM signaling (hsa04517)

References:
* Feng L et al. Role of the SLIT-ROBO signaling pathway in renal pathophysiology and various renal diseases. Front Physiol 14:1226341 (2023) doi:10.3389/fphys.2023.1226341
